EC 2.3.1.B43: protein-lysine desuccinylase (NAD+) (BRENDA) (part 1 of 6)
Synonyms: CobB, CobB Sir2 protein, histone desuccinylase, hSIRT5, hSIRT6, lysine desuccinylase, mitochondrial NAD+-dependent lysine deacylase, NAD+ dependent deacetylase, NAD+-dependent protein deacetylase, NAD+-dependent protein deacylase, NAD+-dependent sirtuin deacetylase, nicotinamide adenine dinucleotide-dependent protein deacetylase, Sir2Af1, SIRT5, SIRT5iso1, SIRT5iso2, SIRT5iso3, SIRT5iso4, sirtuin 5, sirtuin 5 deacylase, sirtuin 5 lysine deacylase, sirtuin deacylase, sirtuin-5, zSIRT5

Starai, V.J.; Celic, I.; Cole, R.N.; Boeke, J.D.; Escalante-Semerena, J.C. Sir2-dependent activation of acetyl-CoA synthetase by deacetylation of active lysine (2002), Science, 298, 2390-2392.
Organisms: Salmonella enterica
Natural substrates and products: NAD+ + [acetyl-coenzyme A synthetase]-N6-acetyl-L-lysine609 -> nicotinamide + [acetyl-coenzyme A synthetase]-L-lysine609 + 2'-O-acetyl-ADP-ribose (deacetylation by CobB activates the acetyl-coenzyme A synthetase)
Substrates and products: NAD+ + [acetyl-coenzyme A synthetase]-N6-acetyl-L-lysine609 -> nicotinamide + [acetyl-coenzyme A synthetase]-L-lysine609 + 2'-O-acetyl-ADP-ribose
Function: malfunction (acetyl-coenzyme A synthetase overproduced by the cobB deletion mutant strain contains acetyllysine at residue Lys609); physiological function (deacetylation by CobB activates the acetyl-coenzyme A synthetase)
Names used: CobB Sir2 protein

Ogura, M.; Nakamura, Y.; Tanaka, D.; Zhuang, X.; Fujita, Y.; Obara, A.; Hamasaki, A.; Hosokawa, M.; Inagaki, N. Overexpression of SIRT5 confirms its involvement in deacetylation and activation of carbamoyl phosphate synthetase 1 (2010), Biochem. Biophys. Res. Commun., 393, 73-78.
Organisms: Mus musculus
Protein: Sirt5 (Q8K2C6)
Natural substrates and products: NAD+ + [carbamoyl phosphate synthase 1]-N6-acetyl-L-lysine -> nicotinamide + [carbamoyl phosphate synthase 1]-L-lysine + 2'-O-acetyl-ADP-ribose (SIRT5 deacetylates carbamoyl phosphate synthetase 1 (CPS1), an enzyme which is the first and rate-limiting step of urea cycle)
Substrates and products: NAD+ + [carbamoyl phosphate synthase 1]-N6-acetyl-L-lysine -> nicotinamide + [carbamoyl phosphate synthase 1]-L-lysine + 2'-O-acetyl-ADP-ribose
Function: metabolism (because ammonia generated during fasting is toxic, SIRT5 might play a protective role by converting ammonia to non-toxic urea through deacetylation and activation of carbamoyl phosphate synthase 1)
Names used: SIRT5

Nakagawa, T.; Lomb, D.J.; Haigis, M.C.; Guarente, L. SIRT5 deacetylates carbamoyl phosphate synthetase 1 and regulates the urea cycle (2009), Cell, 137, 560-570.
Organisms: Mus musculus
Protein: Sirt5 (Q8K2C6)
Natural substrates and products: NAD+ + [carbamoyl phosphate synthetase 1]-N6-acetyl-L-lysine -> nicotinamide + [carbamoyl phosphate synthetase 1]-L-lysine + 2'-O-acetyl-ADP ribose (SIRT5 plays a pivotal role in ammonia detoxification and disposal by activating carbamoyl phosphate synthetase 1 (CPS1) an enzyme, catalyzing the initial step of the urea cycle for ammonia detoxification and disposal. SIRT5 deacetylates CPS1 and up-regulates its activity. During fasting, NAD+ in liver mitochondria increases, thereby triggering SIRT5 deacetylation of CPS1 and adaptation to the increase in amino acid catabolism. Indeed, SIRT5 KO mice fail to up-regulate CPS1 activity and show elevated blood ammonia during fasting)
Substrates and products: NAD+ + [carbamoyl phosphate synthetase 1]-N6-acetyl-L-lysine -> nicotinamide + [carbamoyl phosphate synthetase 1]-L-lysine + 2'-O-acetyl-ADP ribose
Function: metabolism (SIRT5 plays a pivotal role in ammonia detoxification and disposal by activating carbamoyl phosphate synthetase 1 an enzyme, catalyzing the initial step of the urea cycle for ammonia detoxification and disposal)
Localisation: mitochondrial matrix
Names used: SIRT5

Maurer, B.; Rumpf, T.; Scharfe, M.; Stolfa, D.A.; Schmitt, M.L.; He, W.; Verdin, E.; Sippl, W.; Jung, M. Inhibitors of the NAD(+)-dependent protein desuccinylase and demalonylase Sirt5 (2012), ACS Med. Chem. Lett., 3, 1050-1053.
Organisms: Homo sapiens
Protein: SIRT5 (Q9NXA8)
Substrates and products: NAD+ + N2-benzyloxycarbonyl-N6-succinyl-L-lysine-7-amido-4-methylcoumarin -> nicotinamide + N2-benzyloxycarbonyl-L-lysine-7-amido-4-methylcoumarin + 2'-O-succinyl-ADP-ribose (i.e. 3-[(5-[[(benzyloxy)carbonyl]amino]-5-[(4-methyl-2-oxo-2H-chromen-7-yl)carbamoyl]pentyl)carbamoyl]-propanoic acid)
Inhibitors (-): (5E)-1-ethyl-5-(1H-indol-3-ylmethylidene)-2-thioxodihydropyrimidine-4,6(1H,5H)-dione; (5E)-5-(1H-indol-3-ylmethylidene)-1-methyl-2-thioxodihydropyrimidine-4,6(1H,5H)-dione; (5E)-5-[4-(benzyloxy)benzylidene]-1-(prop-2-en-1-yl)-2-thioxodihydropyrimidine-4,6(1H,5H)-dione; (5E)-5-[4-(benzyloxy)benzylidene]-1-ethyl-2-thioxodihydropyrimidine-4,6(1H,5H)-dione; (5E)-5-[4-(benzyloxy)benzylidene]-1-methyl-2-thioxodihydropyrimidine-4,6(1H,5H)-dione; (5E)-5-[[5-(2,3-dichlorophenyl)furan-2-yl]methylidene]-1-(prop-2-en-1-yl)-2-thioxodihydropyrimidine-4,6(1H,5H)-dione; 5-(1H-indol-3-ylmethylidene)-2-thioxodihydropyrimidine-4,6(1H,5H)-dione; 5-(biphenyl-4-ylmethylidene)-2-thioxodihydropyrimidine-4,6(1H,5H)-dione; 5-[(1-benzyl-1H-indol-3-yl)methylidene]-2-thioxodihydropyrimidine-4,6(1H,5H)-dione; 5-[(6-methoxynaphthalen-1-yl)methylidene]-2-thioxodihydropyrimidine-4,6(1H,5H)-dione; 5-[4-(benzyloxy)benzylidene]-2-thioxodihydropyrimidine-4,6(1H,5H)-dione; 5-[4-(propan-2-yl)benzylidene]-2-thioxodihydropyrimidine-4,6(1H,5H)-dione; 5-[4-[(2-chlorobenzyl)oxy]-3-methoxybenzylidene]-2-thioxodihydropyrimidine-4,6(1H,5H)-dione; 5-[4-[(4-bromobenzyl)oxy]benzylidene]-2-thioxodihydropyrimidine-4,6(1H,5H)-dione; 5-[[5-(2,3-dichlorophenyl)furan-2-yl]methylidene]-2-thioxodihydropyrimidine-4,6(1H,5H)-dione; cambinol; no inhibition by EX-527, HR 103 or Ro 31-8220; nicotinamide; sirtinol; suramin
IC50: 0.0023 mM for (5E)-5-[[5-(2,3-dichlorophenyl)furan-2-yl]methylidene]-1-(prop-2-en-1-yl)-2-thioxodihydropyrimidine-4,6(1H,5H)-dione (pH 8.0, 37°C); 0.0036 mM for 5-[[5-(2,3-dichlorophenyl)furan-2-yl]methylidene]-2-thioxodihydropyrimidine-4,6(1H,5H)-dione (pH 8.0, 37°C); 0.0062 mM for 5-[4-[(4-bromobenzyl)oxy]benzylidene]-2-thioxodihydropyrimidine-4,6(1H,5H)-dione (pH 8.0, 37°C); 0.0124 mM for 5-[4-[(2-chlorobenzyl)oxy]-3-methoxybenzylidene]-2-thioxodihydropyrimidine-4,6(1H,5H)-dione (pH 8.0, 37°C); 0.0126 mM for 5-[4-(benzyloxy)benzylidene]-2-thioxodihydropyrimidine-4,6(1H,5H)-dione (pH 8.0, 37°C); 0.0129 mM for (5E)-5-[4-(benzyloxy)benzylidene]-1-ethyl-2-thioxodihydropyrimidine-4,6(1H,5H)-dione (pH 8.0, 37°C); 0.0166 mM for 5-[(1-benzyl-1H-indol-3-yl)methylidene]-2-thioxodihydropyrimidine-4,6(1H,5H)-dione (pH 8.0, 37°C); 0.0178 mM for (5E)-5-[4-(benzyloxy)benzylidene]-1-methyl-2-thioxodihydropyrimidine-4,6(1H,5H)-dione (pH 8.0, 37°C); 0.0224 mM for 5-[(6-methoxynaphthalen-1-yl)methylidene]-2-thioxodihydropyrimidine-4,6(1H,5H)-dione (pH 8.0, 37°C); 0.027 mM for (5E)-5-(1H-indol-3-ylmethylidene)-1-methyl-2-thioxodihydropyrimidine-4,6(1H,5H)-dione (pH 8.0, 37°C); 0.03 mM for 5-(biphenyl-4-ylmethylidene)-2-thioxodihydropyrimidine-4,6(1H,5H)-dione (pH 8.0, 37°C); 0.0394 mM for 5-[4-(propan-2-yl)benzylidene]-2-thioxodihydropyrimidine-4,6(1H,5H)-dione (pH 8.0, 37°C); 0.043 mM for cambinol (pH 8.0, 37°C); 0.0465 mM for 5-(1H-indol-3-ylmethylidene)-2-thioxodihydropyrimidine-4,6(1H,5H)-dione (pH 8.0, 37°C); 0.047 mM for nicotinamide (pH 8.0, 37°C); 0.047 mM for suramin (pH 8.0, 37°C); 0.049 mM for sirtinol (pH 8.0, 37°C); 0.0559 mM for (5E)-1-ethyl-5-(1H-indol-3-ylmethylidene)-2-thioxodihydropyrimidine-4,6(1H,5H)-dione (pH 8.0, 37°C); 0.0673 mM for (5E)-5-[4-(benzyloxy)benzylidene]-1-(prop-2-en-1-yl)-2-thioxodihydropyrimidine-4,6(1H,5H)-dione (pH 8.0, 37°C)
Names used: SIRT5

Nakagawa, T.; Guarente, L. Urea cycle regulation by mitochondrial sirtuin, SIRT5 (2009), Aging, 1, 578-581.
Organisms: Mus musculus
Protein: Sirt5 (Q8K2C6)
Natural substrates and products: NAD+ + [carbamoyl phosphate synthase 1]-N6-acetyl-L-lysine -> nicotinamide + [carbamoyl phosphate synthase 1]-L-lysine + 2'-O-acetyl-ADP ribose (SIRT5 deacetylates carbamoyl phosphate synthetase 1 (CPS1), an enzyme which is the first and rate-limiting step of urea cycle. Deacetylation of CPS1 by SIRT5 results in activation of CPS1 enzymatic activity)
Substrates and products: NAD+ + [carbamoyl phosphate synthase 1]-N6-acetyl-L-lysine -> nicotinamide + [carbamoyl phosphate synthase 1]-L-lysine + 2'-O-acetyl-ADP ribose
Function: metabolism (SIRT5 deacetylates carbamoyl phosphate synthetase 1 (CPS1), an enzyme which is the first and rate-limiting step of urea cycle. Deacetylation of CPS1 by SIRT5 results in activation of CPS1 enzymatic activity); metabolism (SIRT5 has an emerging role in the metabolic adaptation to fasting, high protein diet and calorie restriction)
Localisation: mitochondrial matrix
Source tissue: liver
Application: medicine (SIRT5 may have therapeutic value to treat hyperammonemia)
Names used: SIRT5

Roessler, C.; Nowak, T.; Pannek, M.; Gertz, M.; Nguyen, G.T.; Scharfe, M.; Born, I.; Sippl, W.; Steegborn, C.; Schutkowski, M. Chemical probing of the human sirtuin 5 active site reveals its substrate acyl specificity and peptide-based inhibitors (2014), Angew. Chem. Int. Ed. Engl., 53, 10728-10732.
Organisms: Homo sapiens
Protein: SIRT5 (Q9NXA8)
Substrates and products: NAD+ + benzoyl-GVL(N6-acetyl)KEYGV-amide -> nicotinamide + benzoyl-GVLKEYGV-amide + 2'-O-acetyl-ADP-ribose; NAD+ + benzoyl-GVL(N6-adipoyl)KEYGV-amide -> nicotinamide + benzoyl-GVLKEYGV-amide + 2'-O-adipoyl-ADP-ribose; NAD+ + benzoyl-GVL(N6-glutaryl)KEYGV-amide -> nicotinamide + benzoyl-GVLKEYGV-amide + 2'-O-glutaryl-ADP-ribose; NAD+ + benzoyl-GVL(N6-malonyl)KEYGV-amide -> nicotinamide + benzoyl-GVLKEYGV-amide + 2'-O-malonyl-ADP-ribose; NAD+ + benzoyl-GVL(N6-oxalyl)KEYGV-amide -> nicotinamide + benzoyl-GVLKEYGV-amide + 2'-O-oxalyl-ADP-ribose; NAD+ + benzoyl-GVL(N6-pimeloyl)KEYGV-amide -> nicotinamide + benzoyl-GVLKEYGV-amide + 2'-O-pimeloyl-ADP-ribose; NAD+ + benzoyl-GVL(N6-suberoyl)KEYGV-amide -> nicotinamide + benzoyl-GVLKEYGV-amide + 2'-O-suberoyl-ADP-ribose; NAD+ + benzoyl-GVL(N6-succinyl)KEYGV-amide -> nicotinamide + benzoyl-GVLKEYGV-amide + 2'-O-succinyl-ADP-ribose
Inhibitors (-): benzoyl-GVL(N6-(3-acetylthiosuccinyl))KEYGV-amide; benzoyl-GVL(N6-(3-butylsuccinyl))KEYGV-amide; benzoyl-GVL(N6-(3-methyl-3-phenyl)succinyl)KEYGV-amide; benzoyl-GVL(N6-(3-phenyl)succinyl)KEYGV-amide; benzoyl-GVL(N6-(N-benzyloxycarbonyl-L-aspartyl))KEYGV-amide; benzoyl-GVL(N6-(N-phthaloyl-DL-gamma-glutamyl))KEYGV-amide; benzoyl-GVL(N6-(N2-Fmoc-beta-L-aspartyl))KEYGV-amide
Ki: 0.0043 mM for benzoyl-GVL(N6-(3-methyl-3-phenyl)succinyl)KEYGV-amide (pH 7.8, 37°C); 0.0106 mM for benzoyl-GVL(N6-(3-acetylthiosuccinyl))KEYGV-amide (pH 7.8, 37°C); 0.0172 mM for benzoyl-GVL(N6-(3-butylsuccinyl))KEYGV-amide (pH 7.8, 37°C); 0.0249 mM for benzoyl-GVL(N6-(N-phthaloyl-DL-gamma-glutamyl))KEYGV-amide (pH 7.8, 37°C); 0.0381 mM for benzoyl-GVL(N6-(N-benzyloxycarbonyl-L-aspartyl))KEYGV-amide (pH 7.8, 37°C); 0.046 mM for benzoyl-GVL(N6-(N2-Fmoc-beta-L-aspartyl))KEYGV-amide (pH 7.8, 37°C); 0.1 mM for benzoyl-GVL(N6-(3-phenyl)succinyl)KEYGV-amide (pH 7.8, 37°C)
KM: 0.0038 mM for benzoyl-GVL(N6-succinyl)KEYGV-amide (pH 7.8, 37°C); 0.0041 mM for benzoyl-GVL(N6-glutaryl)KEYGV-amide (pH 7.8, 37°C); 0.0051 mM for benzoyl-GVL(N6-malonyl)KEYGV-amide (pH 7.8, 37°C); 0.0065 mM for benzoyl-GVL(N6-adipoyl)KEYGV-amide (pH 7.8, 37°C); 0.0243 mM for benzoyl-GVL(N6-acetyl)KEYGV-amide (pH 7.8, 37°C); 0.0805 mM for benzoyl-GVL(N6-pimeloyl)KEYGV-amide (pH 7.8, 37°C); 0.409 mM for benzoyl-GVL(N6-suberoyl)KEYGV-amide (pH 7.8, 37°C); 0.416 mM for benzoyl-GVL(N6-oxalyl)KEYGV-amide (pH 7.8, 37°C)
kcat: 0.00028 s-1 for benzoyl-GVL(N6-pimeloyl)KEYGV-amide (pH 7.8, 37°C); 0.00039 s-1 for benzoyl-GVL(N6-acetyl)KEYGV-amide (pH 7.8, 37°C); 0.00053 s-1 for benzoyl-GVL(N6-suberoyl)KEYGV-amide (pH 7.8, 37°C); 0.0016 s-1 for benzoyl-GVL(N6-oxalyl)KEYGV-amide (pH 7.8, 37°C); 0.01 s-1 for benzoyl-GVL(N6-adipoyl)KEYGV-amide (pH 7.8, 37°C); 0.019 s-1 for benzoyl-GVL(N6-malonyl)KEYGV-amide (pH 7.8, 37°C); 0.053 s-1 for benzoyl-GVL(N6-succinyl)KEYGV-amide (pH 7.8, 37°C); 0.077 s-1 for benzoyl-GVL(N6-glutaryl)KEYGV-amide (pH 7.8, 37°C)
kcat/KM: 0.001 mM-1 s-1 for benzoyl-GVL(N6-suberoyl)KEYGV-amide (pH 7.8, 37°C); 0.004 mM-1 s-1 for benzoyl-GVL(N6-oxalyl)KEYGV-amide (pH 7.8, 37°C); 0.004 mM-1 s-1 for benzoyl-GVL(N6-pimeloyl)KEYGV-amide (pH 7.8, 37°C); 0.016 mM-1 s-1 for benzoyl-GVL(N6-acetyl)KEYGV-amide (pH 7.8, 37°C); 1.54 mM-1 s-1 for benzoyl-GVL(N6-adipoyl)KEYGV-amide (pH 7.8, 37°C); 3.76 mM-1 s-1 for benzoyl-GVL(N6-malonyl)KEYGV-amide (pH 7.8, 37°C); 13.9 mM-1 s-1 for benzoyl-GVL(N6-succinyl)KEYGV-amide (pH 7.8, 37°C); 18.7 mM-1 s-1 for benzoyl-GVL(N6-glutaryl)KEYGV-amide (pH 7.8, 37°C)
pH optimum: 7.8 (assay at)
Temperature optimum: 37 °C (assay at)
Names used: sirtuin 5

Lin, Z.F.; Xu, H.B.; Wang, J.Y.; Lin, Q.; Ruan, Z.; Liu, F.B.; Jin, W.; Huang, H.H.; Chen, X. SIRT5 desuccinylates and activates SOD1 to eliminate ROS (2013), Biochem. Biophys. Res. Commun., 441, 191-195.
Organisms: Homo sapiens
Protein: SIRT5 (Q9NXA8)
Natural substrates and products: NAD+ + [Cu/Zn superoxide dismutase]-N6-succinyl-L-lysine123 -> nicotinamide + [Cu/Zn superoxide dismutase]-L-lysine123 + 2'-O-succinyl-ADP-ribose (SIRT5 binds to, desuccinylates and activates the key antioxidant enzyme Cu/Zn superoxide dismutase (SOD1). SOD1-mediated reduction of reactive oxygen species (ROS) is increased when SIRT5 is co-expressed. Posttranslational regulation of SOD1 by means of succinylation and SIRT5-dependent desuccinylation is important for the growth of lung tumor cells)
Substrates and products: NAD+ + [Cu/Zn superoxide dismutase]-N6-succinyl-L-lysine123 -> nicotinamide + [Cu/Zn superoxide dismutase]-L-lysine123 + 2'-O-succinyl-ADP-ribose
Names used: SIRT5

Suenkel, B.; Fischer, F.; Steegborn, C. Inhibition of the human deacylase Sirtuin 5 by the indole GW5074 (2012), Bioorg. Med. Chem. Lett., 23, 143-146.
Organisms: Homo sapiens
Protein: SIRT5 (Q9NXA8)
Substrates and products: NAD+ + FKRGVL(N6-acetyl)KEYGVKV -> nicotinamide + FKRGVLKEYGVKV + 2'-O-acetyl-ADP-ribose (acetylated peptide derived from carbamoylphosphate synthetase 1 (CPS1)); NAD+ + SKEYFS(N6-succinyl)KQK -> nicotinamide + SKEYFSKQK + 2'-O-acetyl-ADP-ribose; NAD+ + [peptide derived from carbamoyl phosphate synthetase 1]-N6-acetyl-L-lysine -> nicotinamide + [peptide derived from carbamoyl phosphate synthetase 1]-L-lysine + 2'-O-acetyl-ADP-ribose
Inhibitors (-): 3-(3,5-dibromo-4-hydroxybenzyliden)-5-iodo-1,3-dihydroindol-2-one (i.e. GW5074, potent inhibitor for desuccinylation activity of Sirt5. 0.1 mM inhibitor reduces Sirt5 desuccinylation activity (substrate: SKEYFS-(succinylLys)-QK) to about 15%. Weaker effects in Sirt5 deacetylation assays. Deacetylation activity is reduced to about 30% in presence of 0.1 mM inhibitor); suramin
IC50: 0.0142 mM for suramin (pH 7.5, temperature not specified in the publication, substrate: acetylated peptide derived from carbamoylphosphate synthetase 1 (CPS1)); 0.0195 mM for 3-(3,5-dibromo-4-hydroxybenzyliden)-5-iodo-1,3-dihydroindol-2-one (pH 7.5, temperature not specified in the publication, substrate: SKEYFS-(succinylLys)-QK); 0.097 mM for 3-(3,5-dibromo-4-hydroxybenzyliden)-5-iodo-1,3-dihydroindol-2-one (pH 7.5, temperature not specified in the publication, substrate: FKRGVL-(acetylLys)-EYGVKV)
Names used: SIRT5; sirtuin 5

Tan, M.; Peng, C.; Anderson, K.A.; Chhoy, P.; Xie, Z.; Dai, L.; Park, J.; Chen, Y.; Huang, H.; Zhang, Y.; Ro, J.; Wagner, G.R.; Green, M.F.; Madsen, A.S.; Schmiesing, J.; Peterson, B.S.; Xu, G.; Ilkayeva, O.R.; Muehlbauer, M.J.; Braulke, T.; Mühlhausen, C.; Backos, D.S.; Olsen, C.A.; McGuire, P.J.; Pletcher, S.D.; Lombard, D.B.; Hirschey, M.D.; Zhao, Y. Lysine glutarylation is a protein posttranslational modification regulated by SIRT5 (2014), Cell Metab., 19, 605-617.
Organisms: Homo sapiens
Protein: SIRT5 (Q9NXA8)
Natural substrates and products: NAD+ + [carbamoyl phosphate synthetase 1]-N6-glutaryl-L-lysine -> nicotinamide + [carbamoyl phosphate synthetase 1]-L-lysine + 2'-O-glutaryl-ADP-ribose
Names used: SIRT5; sirtuin 5

Liu, B.; Che, W.; Zheng, C.; Liu, W.; Wen, J.; Fu, H.; Tang, K.; Zhang, J.; Xu, Y. SIRT5: a safeguard against oxidative stress-induced apoptosis in cardiomyocytes (2013), Cell. Physiol. Biochem., 32, 1050-1059.
Organisms: Rattus norvegicus
Protein: Sirt5 (Q68FX9)
Function: malfunction (SIRT5 knockdown in cardiomyocytes results in a marked reduction in cell viability, and a significant increase in the number of apoptotic cells); metabolism (SIRT5 is involved in the regulation of oxidative stress induced apoptosis in cardiomyocytes)
Expression: down-regulated (SIRT5 is significantly down-regulated in cardiomyocytes upon oxidative stress)
Localisation: mitochondrion
Source tissue: H9c2 cell
Application: medicine (pharmacological interventions on SIRT5 expression may be useful in the treatment of oxidative stress-related cardiac injury)
Names used: SIRT5

Buler, M.; Aatsinki, S.M.; Izzi, V.; Uusimaa, J.; Hakkola, J. SIRT5 is under the control of PGC-1alpha and AMPK and is involved in regulation of mitochondrial energy metabolism (2014), FASEB J., 28, 3225-3237.
Organisms: Mus musculus
Protein: Sirt5 (Q8K2C6)
Function: metabolism (the enzyme is involved in regulation of mitochondrial energy metabolism); physiological function (SIRT5 overexpression increases ATP synthesis and oxygen consumption in HepG2 cells, but does not affect mitochondrial biogenesis)
Expression: down-regulated (overexpression of AMP-activated protein kinase (AMPK) in mouse hepatocytes downregulates expression of SIRT5 mRNA by 58%. The antidiabetes drug metformin (1 mM), an established AMPK activator, reduces the mouse SIRT5 protein level by 44% in cultured hepatocytes and by 31% in liver in vivo (300 mg/kg, 7 d))
Names used: SIRT5

Zhang, Q.F.; Gu, J.; Gong, P.; Wang, X.D.; Tu, S.; Bi, L.J.; Yu, Z.N.; Zhang, Z.P.; Cui, Z.Q.; Wei, H.P.; Tao, S.C.; Zhang, X.E.; Deng, J.Y. Reversibly acetylated lysine residues play important roles in the enzymatic activity of Escherichia coli N-hydroxyarylamine O-acetyltransferase (2013), FEBS J., 280, 1966-1979.
Organisms: Escherichia coli, Escherichia coli AD494
Natural substrates and products: NAD+ + [N-hydroxyarylamine O-acetyltransferase]-N6-acetyl-L-lysine -> nicotinamide + [N-hydroxyarylamine O-acetyltransferase]-L-lysine + 2'-O-acetyl-ADP-ribose [Escherichia coli, Escherichia coli AD494]
Substrates and products: global identification of CobB substrates using an Escherichia coli proteome microarray [Escherichia coli, Escherichia coli AD494]
pH optimum: 8 (assay at) [Escherichia coli]
Temperature optimum: 25 °C (assay at) [Escherichia coli]
Names used: CobB [Escherichia coli]

Nakamura, Y.; Ogura, M.; Ogura, K.; Tanaka, D.; Inagaki, N. SIRT5 deacetylates and activates urate oxidase in liver mitochondria of mice (2012), FEBS Lett., 586, 4076-4081.
Organisms: Mus musculus
Protein: Sirt5 (Q8K2C6)
Natural substrates and products: NAD+ + [urate oxidase]-N6-acetyl-L-lysine -> nicotinamide + [urate oxidase]-L-lysine + 2'-O-acetyl-ADP-ribose (SIRT5 activates urate oxidase through deacetylation in mouse liver mitochondria)
Substrates and products: NAD+ + [urate oxidase]-N6-acetyl-L-lysine -> nicotinamide + [urate oxidase]-L-lysine + 2'-O-acetyl-ADP-ribose
Localisation: mitochondrion
Source tissue: liver
Names used: SIRT5

Matsushita, N.; Yonashiro, R.; Ogata, Y.; Sugiura, A.; Nagashima, S.; Fukuda, T.; Inatome, R.; Yanagi, S. Distinct regulation of mitochondrial localization and stability of two human Sirt5 isoforms (2011), Genes Cells, 16, 190-202.
Organisms: Homo sapiens
Protein: SIRT5 (Q9NXA8)
Function: metabolism (human SIRT5 potentially controls various primate-specific functions via two isoforms with different intracellular localizations or stabilities)
Localisation: cytoplasm (SIRT5 isoforms (i.e., SIRT5iso1 and SIRT5iso2) are encoded by the human SIRT5 gene. Their C-termini slightly differ from each other. Although both isoforms contain cleavable mitochondrial targeting signals at their N-termini,it is found that the cleaved SIRT5iso2 is localized mainly in mitochondria, whereas the cleaved SIRT5iso1 is localized in both mitochondria and cytoplasm. The cytoplasmic localization of cleaved SIRT5iso1 is dependent on the SIRT5iso1-specific C-terminus); mitochondrion (SIRT5 isoforms (i.e., SIRT5iso1 and SIRT5iso2) are encoded by the human SIRT5 gene. Their C-termini slightly differ from each other. Although both isoforms contain cleavable mitochondrial targeting signals at their N-termini, it is found that the cleaved SIRT5iso2 is localized mainly in mitochondria, whereas the cleaved SIRT5iso1 is localized in both mitochondria and cytoplasm. The C-terminus of SIRT5iso2, which is rich in hydrophobic amino acid residues, functions as a mitochondrial membrane insertion signal)
Stability: a de novo protein synthesis inhibition experiment using cycloheximide shows that the SIRT5iso1-specific C-terminus is necessary for maintaining the stability of SIRT5iso1
Names used: SIRT5 (SIRT5 isoforms (i.e., SIRT5iso1 and SIRT5iso2) are encoded by the human SIRT5 gene. Their C-termini slightly differ from each other. Although both isoforms contain cleavable mitochondrial targeting signals at their N-termini, it is found that the cleaved SIRT5iso2 is localized mainly in mitochondria, whereas the cleaved SIRT5iso1 is localized in both mitochondria and cytoplasm); SIRT5iso1 (SIRT5 isoforms (i.e., SIRT5iso1 and SIRT5iso2) are encoded by the human SIRT5 gene. Their C-termini slightly differ from each other. Although both isoforms contain cleavable mitochondrial targeting signals at their N-termini, it is found that the cleaved SIRT5iso2 is localized mainly in mitochondria, whereas the cleaved SIRT5iso1 is localized in both mitochondria and cytoplasm); SIRT5iso2 (SIRT5 isoforms (i.e., SIRT5iso1 and SIRT5iso2) are encoded by the human SIRT5 gene. Their C-termini slightly differ from each other. Although both isoforms contain cleavable mitochondrial targeting signals at their N-termini, it is found that the cleaved SIRT5iso2 is localized mainly in mitochondria, whereas the cleaved SIRT5iso1 is localized in both mitochondria and cytoplasm. SIRT5iso2 is a primate-specific isoform)

He, B.; Du, J.; Lin, H. Thiosuccinyl peptides as Sirt5-specific inhibitors (2012), J. Am. Chem. Soc., 134, 1922-1925.
Organisms: Homo sapiens
Protein: SIRT5 (Q9NXA8)
Substrates and products: NAD+ + KQTAR(N6-succinyl)KSTGGKA -> nicotinamide + KQTARKSTGGKA + 2'-O-succinyl-ADP-ribose
Inhibitors (-): (N6-thiosuccinyl)KSTGGKA; Ac-AR(N6-thiosuccinyl)KST-NH2; Ac-RR(N6-thiosuccinyl)KRR-NH2; AGK2 (40% inhibition at 0.1 mM); AR(N6-thiosuccinyl)KST; KQTAR(N6-thiosuccinyl)K; KQTAR(N6-thiosuccinyl)KSTGGKA; H3K9TAc and sirtinol show no inhibnition at 0.1 mM; nicotinamide; suramin
IC50: 0.001 mM for KQTAR(N6-thiosuccinyl)K (pH and temperature not specified in the publication); 0.001 mM for (N6-thiosuccinyl)KSTGGKA (pH and temperature not specified in the publication); 0.005 mM for KQTAR(N6-thiosuccinyl)KSTGGKA (pH and temperature not specified in the publication); 0.025 mM for suramin (pH and temperature not specified in the publication); 0.025 mM for Ac-RR(N6-thiosuccinyl)KRR-NH2 (pH and temperature not specified in the publication); 0.03 mM for AR(N6-thiosuccinyl)KST (pH and temperature not specified in the publication); 0.04 mM for Ac-AR(N6-thiosuccinyl)KST-NH2 (pH and temperature not specified in the publication); 0.15 mM for nicotinamide (pH and temperature not specified in the publication)
Names used: SIRT5; sirtuin 5

Hu, L.I.; Chi, B.K.; Kuhn, M.L.; Filippova, E.V.; Walker-Peddakotla, A.J.; Bไsell, K.; Becher, D.; Anderson, W.F.; Antelmann, H.; Wolfe, A.J. Acetylation of the response regulator RcsB controls transcription from a small RNA promoter (2013), J. Bacteriol., 195, 4174-4186.
Organisms: Escherichia coli
Natural substrates and products: NAD+ + [RcsB protein]-N6-acetyl-L-lysine180 -> nicotinamide + [RcsB protein]-L-lysine180 + 2'-O-acetyl-ADP-ribose (acetylation of the response regulator RcsB controls transcription from the small RNA promoter rprA)
Substrates and products: NAD+ + [RcsB protein]-N6-acetyl-L-lysine180 -> nicotinamide + [RcsB protein]-L-lysine180 + 2'-O-acetyl-ADP-ribose
Function: malfunction (RcsB protein isolated from a cobB deletion mutation strain is hyperacetylated); physiological function (acetylation of the response regulator RcsB controls transcription from the small RNA promoter rprA)
Names used: CobB

Chang, J.H.; Kim, H.C.; Hwang, K.Y.; Lee, J.W.; Jackson, S.P.; Bell, S.D.; Cho, Y. Structural basis for the NAD-dependent deacetylase mechanism of Sir2 (2002), J. Biol. Chem., 277, 34489-34498.
Organisms: Archaeoglobus fulgidus
Protein: cobB1 (O28597)
Reaction and mechanism: NAD+ + [protein]-N6-acetyl-L-lysine = nicotinamide + [protein]-L-lysine + 2'-O-acetyl-ADP-ribose (crystallographic evidence is provided that 2'-O-acetyl ADP-ribose is a final product in the Sir2 reaction. A revised mechanism for catalysis based on the structural and functional characterization of Sir2 mutants is proposed. In this mechanism, the activation of the 2'-OH of nicotinamide ribose by His-116 is essential for the hydrolysis of the acetyl groups from N-acetyl lysine. The conserved Ser-24 and Asp-101 participate in the stabilization of local structure for NAD binding rather than direct involvement in catalysis)
Substrates and products: NAD+ + [bovine serum albumin]-N6-acetyl-L-lysine -> nicotinamide + [bovine serum albumin]-L-lysine + 2'-O-acetyl-ADP-ribose (crystallographic evidence is provided that 2'-O-acetyl ADP-ribose is a final product in the Sir2 reaction. A revised mechanism for catalysis based on the structural and functional characterization of Sir2 mutants is proposed. In this mechanism, the activation of the 2'-OH of nicotinamide ribose by His-116 is essential for the hydrolysis of the acetyl groups from N-acetyl lysine. The conserved Ser-24 and Asp-101 participate in the stabilization of local structure for NAD binding rather than direct involvement in catalysis)
Variants: D101N (the decreased NAD-dependent deacetylase activity for the mutant proteins is at least partly due to reduced binding affinities for NAD+); F159A (the Km value of the mutant enzyme is twice that of wild type enzyme, whereas the kcat is 5fold less. In the F159A mutant, two water molecules occupy the position of the Phe159 ring); H80N (mutant retains about 60% of the NAD binding ability of wild type Sir2); S24A (the decreased NAD-dependent deacetylase activity for the mutant proteins is at least partly due to reduced binding affinities for NAD+)
Temperature optimum: 50 °C (assay at)
Crystal structure: hanging drop vapor diffusion method at 4°C, crystal structure of wild-type enzyme, mutant enzyme S24A, mutant enzyme H80N, mutant enzyme F159A, and triple Sir2 mutant (D102G/F159A/R170A)

Garrity, J.; Gardner, J.G.; Hawse, W.; Wolberger, C.; Escalante-Semerena, J.C. N-Lysine propionylation controls the activity of propionyl-CoA synthetase (2007), J. Biol. Chem., 282, 30239-30245.
Organisms: Salmonella enterica
Natural substrates and products: NAD+ + [PrpE protein]-N6-propionyl-L-lysine -> nicotinamide + [PrpE protein]-L-lysine + 2'-O-propionyl-ADP-ribose (N-Lysine propionylation controls the activity of propionyl-CoA synthetase)
Substrates and products: NAD+ + [PrpE protein]-N6-acetyl-L-lysine -> nicotinamide + [PrpE protein]-L-lysine + 2'-O-acetyl-ADP ribose; NAD+ + [PrpE protein]-N6-propionyl-L-lysine -> nicotinamide + [PrpE protein]-L-lysine + 2'-O-propionyl-ADP-ribose
Names used: CobB

Zhou, Y.; Zhang, H.; He, B.; Du, J.; Lin, H.; Cerione, R.A.; Hao, Q. The bicyclic intermediate structure provides insights into the desuccinylation mechanism of human sirtuin 5 (SIRT5) (2012), J. Biol. Chem., 287, 28307-28314.
Organisms: Homo sapiens
Protein: SIRT5 (Q9NXA8)
Crystal structure: crystal structures of a binary complex of SIRT5 with an H3K9 succinyl peptide and a binary complex of SIRT5 with a bicyclic intermediate obtained by incubating SIRT5-H3K9 thiosuccinyl peptide co-crystals with NAD+
Cloning: crystals are grown by hanging drop vapor diffusion method, truncated SIRT5(34302) is cloned and expressed in Escherichia coli
Names used: SIRT5; sirtuin 5

Feldman, J.L.; Baeza, J.; Denu, J.M. Activation of the protein deacetylase SIRT6 by long-chain fatty acids and widespread deacylation by mammalian sirtuins (2013), J. Biol. Chem., 288, 31350-31356.
Organisms: Homo sapiens
Protein: SIRT5 (Q9NXA8)
Reaction and mechanism: NAD+ + [protein]-N6-succinyl-L-lysine = nicotinamide + [protein]-L-lysine + 2'-O-succinyl-ADP-ribose (most efficient at catalyzing desuccinylation, medium-chain deacylation (octanoyl-, decanoyl-, dodecanoyl-) is catalyzed with lower activity)
Natural substrates and products: NAD+ + [protein]-N6-succinyl-L-lysine -> nicotinamide + [protein]-L-lysine + 2'-O-succinyl-ADP-ribose
Substrates and products: NAD+ + QTAR(N6-acetyl)KSTGG -> nicotinamide + QTARKSTGG + 2'-O-acetyl-ADP-ribose (acetylated histone H3 peptide, less than 10% compared to the activity with the succinylated peptide); NAD+ + QTAR(N6-decanoyl)KSTGG -> nicotinamide + QTARKSTGG + 2'-O-decanoyl-ADP-ribose (decanoylated histone H3 peptide, about 35% compared to the activity with the succinylated peptide); NAD+ + QTAR(N6-dodecanoyl)KSTGG -> nicotinamide + QTARKSTGG + 2'-O-dodecanoyl-ADP-ribose (dodecanoylated histone H3 peptide, about 35% compared to the activity with the succinylated peptide); NAD+ + QTAR(N6-hexanoyl)KSTGG -> nicotinamide + QTARKSTGG + 2'-O-hexanoyl-ADP-ribose (hexanoylated histone H3 peptide, less than 10% compared to the activity with the succinylated peptide); NAD+ + QTAR(N6-myristoyl)KSTGG -> nicotinamide + QTARKSTGG + 2'-O-myristoyl-ADP-ribose (myristoylated histone H3 peptide, about 15% compared to the activity with the succinylated peptide); NAD+ + QTAR(N6-octanoyl)KSTGG -> nicotinamide + QTARKSTGG + 2'-O-octanoyl-ADP-ribose (octanoylated histone H3 peptide, about 30% compared to the activity with the succinylated peptide); NAD+ + QTAR(N6-propionyl)KSTGG -> nicotinamide + QTARKSTGG + 2'-O-propionyl-ADP-ribose (propionylated histone H3 peptide, less than 10% compared to the activity with the succinylated peptide); NAD+ + QTAR(N6-succinyl)KSTGG -> nicotinamide + QTARKSTGG + 2'-O-succinyl-ADP-ribose (succinylated histone H3 peptide)
Names used: SIRT5; sirtuin 5

Baeza, J.; Dowell, J.A.; Smallegan, M.J.; Fan, J.; Amador-Noguez, D.; Khan, Z.; Denu, J.M. Stoichiometry of site-specific lysine acetylation in an entire proteome (2014), J. Biol. Chem., 289, 21326-21338.
Organisms: Escherichia coli
Function: metabolism (sirtuin deacetylase CobB deficiency leads to both site-specific and global changes in protein acetylation stoichiometry, affecting central metabolism)
Names used: CobB